Lipoprotein biosynthesis (diacylglyceryl transfer) in Buchnera aphidicola subsp. Acyrthosiphon pisum (strain Tuc7)

Class: Protein modification

Member: Phosphatidylglycerol--prolipoprotein diacylglyceryl transferase, gene lgt (BUAPTUC7_433), UniProt B8D7W9, EC 2.5.1.145
  L-cysteinyl-[prolipoprotein] + a 1,2-diacyl-sn-glycero-3-phospho-(1'-sn-glycerol) = an S-1,2-diacyl-sn-glyceryl-L-cysteinyl-[prolipoprotein] + sn-glycerol 1-phosphate + H(+) [RHEA:56712]
  Location: Cell inner membrane; Multi-pass membrane protein
  Evidence for the pathway: by sequence model
